MNXR96261: Bilirubin transport via bicarbonate countertransport

Reaction: hydrogencarbonate [side 1] + (4Z,15Z)-bilirubin IXalpha [side 2] = hydrogencarbonate [side 2] + (4Z,15Z)-bilirubin IXalpha [side 1]
Mass and charge balanced. Transport between compartments.

The same reaction in each source database:
- BiGG BILIRUBt2 (Bilirubin transport via bicarbonate countertransport): Bicarbonate [extracellular] + Bilirubin cytosol [cytosol] = Bicarbonate [cytosol] + Bilirubin cytosol [extracellular]
- VMH BILIRUBt2: Bicarbonate [cytosol] + bilirubin(2-) [extracellular] => Bicarbonate [extracellular] + bilirubin(2-) [cytosol]
